Mutations in PTEN and TSC1/2 are associated with dysregulation of translation and transcription
Reciprocal control of translation and transcription in autism spectrum disorder. Francesco Longo, et al. EMBO Rep. 2021 Jun 4;22(6):e52110. PMC8183409, F2

(Left) PTEN regulates translational/transcriptional systems, playing an important role in neuronal proliferation, migration, survival, morphology, and plasticity. As a lipid phosphatase, PTEN catalyzes the removal of the D3 phosphate from PIP3, which acts as a negative regulator of the PI3K/Akt/mTORC1 signaling pathway, whereas PTEN’s protein phosphatase activity targets a number of substrates, including MAPK signaling, which PTEN inhibits. The TSC1–TSC2 complex, through its GTPase‐activating protein activity towards the small G‐protein Rheb, is downstream effectors of the PI3K/Akt pathway and a critical negative regulator of mTORC1, regulating translation, transcription, and other cellular processes. (Right) Mutations in both PTEN and TSC1/2 trigger the activation of mTORC1, thereby regulating translation, transcription, and other cellular processes. Exaggerated mTORC1 signaling results in disinhibited protein synthesis. The loss of either PTEN or TSC1/2 activity directly impact gene transcription and the translation of specific mRNAs, such as TH and CTGF, and a number of synaptic scaffolding proteins such as PSD‐95 and SAPAP1.

Text mining of the figure suggests these Homo sapiens genes: RYK, TSC2, RHEB, TH
